Organism: Homo sapiens
Source: UniProt family, family

Members (6):
- ACAA1, ACAA2, ACAT1, ACAT2, HADHB, SCP2

Category: Thiolase-like superfamily, Thiolase